Type: small molecule
Organism: Homo sapiens

Targets:
- [this small molecule] up-regulates the quantity of (S)-3-hydroxyhexanoyl-CoA (small molecule) as its precursor. PMID 40804397

Regulator: trans-hex-2-enoyl-CoA(4-)
Identifier: CHEBI:62077